TAFs (TBP-associated factors)
Signalling relations curated in SPIKE. Organism: Homo sapiens.
Initiation of transcription by RNA polymerase II requires the activities of more than 70 polypeptides. The protein that coordinates these activities is the basal transcription factor TFIID, which binds to the core promoter to position the polymerase properly, serves as the scaffold for assembly of the remainder of the transcription complex, and acts as a channel for regulatory signals. TFIID is composed of the TATA-binding protein (TBP) and a group of evolutionarily conserved proteins known as TBP-associated factors or TAFs. TAFs may participate in basal transcription, serve as coactivators, function in promoter recognition or modify general transcription factors (GTFs) to facilitate complex assembly and transcription initiation.

Family with members: TAF1, TAF2, TAF4, TAF5